# C1y-C8x:O1a-*:C1y+C2x-C8y+C8x; C1y-C8y:*-*:C1y+C2x+O2a-C8x+C8x+O1a; O2a-O1a:C2c-*:C1y-C8y
KEGG reaction class RC03212 (atom-type changes at the reaction centre, the different atoms and the matched atoms)

Substrate-product pairs:
- Chorismate / 3-Hydroxybenzoate

Reactions:
- Chorismate <=> 3-Hydroxybenzoate + Pyruvate (R10597)

Pathways:
- Phenylalanine, tyrosine and tryptophan biosynthesis (rn00400)

Orthologs:
- chorismate lyase / 3-hydroxybenzoate synthase [EC:4.1.3.40 4.1.3.45] (K18240)
